Identification of Gene Co-Expression Networks Associated with Consensus Molecular Subtype-1 of Colorectal Cancer
Identification of Gene Co-Expression Networks Associated with Consensus Molecular Subtype-1 of Colorectal Cancer. Sha’Kayla K. Nunez, et al. Cancers (Basel). 2021 Nov;13(22):5824. PMC8616344, F7

Integrated pathway analysis of the 555-overlapping CMS1 gene signature showing positive correlations with numerous genes in CRC signaling pathways. The 555 overlapping genes have strong positive correlations with gene regulators that activate PI3K-AKT signaling, ErbB signaling, TGFβ signaling pathways, and mismatch repair genes.

Text mining of the figure suggests these Homo sapiens genes: MSD, ACF, GRB2, CASP9, BAD, APC, SMAD4, BAX, FOS, MYC, POLK
